N-(octanoyl)-L-phenylalanine + O2 = (2E)-N-(octanoyl)-2-dehydrophenylalanine + H2O2
Rhea reaction RHEA:88491

Left side:
- N-(octanoyl)-L-phenylalanine [N-(octanoyl)-L-phenylalanine(1-)]: CHEBI:747643; formula C17H24NO3, charge -1
- O2 [dioxygen]: CHEBI:15379; formula O2, charge 0; SMILES O=O
Right side:
- (2E)-N-(octanoyl)-2-dehydrophenylalanine [(2E)-N-(octanoyl)-2-dehydrophenylalanine(1-)]: CHEBI:747717; formula C17H22NO3, charge -1
- H2O2 [hydrogen peroxide]: CHEBI:16240; formula H2O2, charge 0; SMILES OO
Status: approved, chemically balanced.
Specific form of: an N-acyl-L-phenylalanine + O2 = a (2E)-N-acyl-2-dehydrophenylalanine + H2O2 (RHEA:88251)

Literature: PMID:34099916
